MNXR205111: reaction in the MetaNetX namespace

Reaction: (6Z,9Z,12Z,15Z,18Z,21Z)-tetracosahexaenoyl-CoA + sn-glycerol 3-phosphate = 1-Acylglycerol-3P-6,9,12,15,18,21-Tetra + CoA
Mass and charge balanced.

The same reaction in each source database:
- VMH HMR_0528: tetracosahexaenoyl coenzyme A + Glycerol 3-phosphate => Coenzyme A + 1-Acylglycerol-3P-6,9,12,15,18,21-Tetra
